Mbnl3 (MGI:MGI:2444912)
Organism: Mus musculus
Type: Gene Ontology causal activity model

Annotated activities:
- Mbnl3 acts causally upstream of or within negative regulation of myoblast differentiation [direct assay: PMID 12297108]